A KEGG ortholog group

The ortholog described above: nitrogenase-stabilizing/protective protein
KEGG ortholog K02595
Symbol: nifW
